chlorantranilipole
Spodoptera exigua, Comparative Toxicogenomics Database, MeSH C517733

Chlorantranilipole results in increased expression of mRNA:
- GSTD1, GSTD2, GSTD3, GSTE1, GSTE11, GSTE12, GSTE14, GSTE6, GSTE7, GSTE8, GSTE9, GSTO1, GSTO2, GSTS3, GSTS5, GSTS6 (PMID 30857628)

Interactions in context:
- CNC protein inhibits the reaction [[Acetylcysteine results in decreased abundance of Reactive Oxygen Species] inhibits the reaction [chlorantranilipole results in increased expression of GSTE6 mRNA]] (PMID 30857628)
- CNC protein promotes the reaction [chlorantranilipole results in increased expression of GSTE6 mRNA] (PMID 30857628)
- [Acetylcysteine results in decreased abundance of Reactive Oxygen Species] inhibits the reaction [chlorantranilipole results in increased expression of GSTE6 mRNA] (PMID 30857628)

Effects on cell and tissue processes:
- chlorantranilipole results in increased positive regulation of reactive oxygen species biosynthetic process, in Fat Body, Cell Line (PMID 30857628)
